Enzyme defects underlying metachromatic leukodystrophy and Krabbe disease
How do different cell populations orchestrate myelin regeneration?. Sara Grassi, et al. Biochem Soc Trans. 2025 Jun;53(3). PMC12312399, F1

In healthy OPCs/oligodendrocytes, ceramide in the Golgi is converted into galactosylceramide by ceramide galactosytransferase, and galactosylceramide in turn is the precursor for the synthesis of sulfatide by galactosylceramide sulfotransferase. In the catabolic pathway, sulfatide is cleaved to galactosylceramide by arylsulfatase, and galactosylceramide is subsequently hydrolyzed to ceramide by galactosylceramidase. Metachromatic leukodystrophy is due to deficiency of arylsulfatase A, resulting in the accumulation of undegraded sulfatide and of its deacylated derivative, lysosulfatide, formed by the action of lysosomal ceramidase, whereas Krabbe disease is caused by deficiency in galactosylceramidase with the consequent accumulation of galactosylceramide and of its deacylated metabolite galactosylsphingosine (psychosine). ASA, arylsulfatase; CDase, ceramidase; CGT, ceramide galactosyltransferase; CST, galactosylceramide sulfotransferase; GalC, galactosylceramidase

Automatic matches of the figure's words to Homo sapiens gene names (unchecked): UGT8, GALC, GAL3ST1, SLC35A1, CASZ1, CST12P, ARSA
